SNAR-H (Homo sapiens): relations recorded in Comparative Toxicogenomics Database

SNAR-H is affected by Nicotine [PMID 28065790]; glycerol [PMID 28065790]; methylisothiazolinone [PMID 31629900]; propane-1,2-diol [PMID 28065790]; rotenone [PMID 29955902]; silicon dioxide [PMID 34973136].